ITPR1: innate immunity interactions
Curated in InnateDB. Organism: Homo sapiens.

ITPR1 interacts with BECN1 (physical association). coimmunoprecipitation, epithelial cell, cervical cancer cell line, PMID 19325567
ITPR1 interacts with STARD13 (physical association). two hybrid, PMID 14697242